3-nitrobenzanthrone
Danio rerio, Comparative Toxicogenomics Database, MeSH C117220

3-nitrobenzanthrone results in increased expression of mRNA:
- cyp1a (PMID 28186253)

3-nitrobenzanthrone results in increased expression of protein:
- cyp1a (PMID 29094189)

Interactions in context:
- 3-nitrobenzanthrone binds to and results in increased activity of AHR1A protein (PMID 28186253)
- 3-nitrobenzanthrone binds to and results in increased activity of AHR1B protein (PMID 28186253)
- 3-nitrobenzanthrone binds to and results in increased activity of AHR2 protein (PMID 28186253)

Effects on cell and tissue processes:
- [3-nitrobenzanthrone affects larval development] which affects axis specification, in Body Regions (PMID 29094189)
- [3-nitrobenzanthrone affects larval development] which affects caudal fin development, in Body Regions (PMID 29094189)
- 3-nitrobenzanthrone affects chemosensory behavior, in Embryo, Nonmammalian (PMID 29094189)
- 3-nitrobenzanthrone affects embryo development, in Embryo, Nonmammalian (PMID 29094189)
- [3-nitrobenzanthrone affects larval development] which affects eye development, in Body Regions (PMID 29094189)
- 3-nitrobenzanthrone affects larval development, in Body Regions (PMID 29094189)
- 3-nitrobenzanthrone affects larval development, in Yolk Sac (PMID 29094189)
- 3-nitrobenzanthrone affects larval development, in Jaw (PMID 29094189)
- [3-nitrobenzanthrone affects larval development] which affects pectoral fin development, in Body Regions (PMID 29094189)
- [3-nitrobenzanthrone affects larval development] which affects pericardium development, in Body Regions (PMID 29094189)
- [3-nitrobenzanthrone affects larval development] which affects thigmotaxis, in Body Regions (PMID 29094189)
- 3-nitrobenzanthrone affects optomotor response, in Embryo, Nonmammalian (PMID 29094189)
- 3-nitrobenzanthrone affects regulation of embryonic development, in Embryo, Nonmammalian (PMID 28186253)
